MNXR168522: reaction in the MetaNetX namespace

Reaction: a 1,2-diacyl-sn-glycero-3-phosphocholine (MNXM1364390) + a 1-O-alkyl-2-acetyl-sn-glycerol (MNXM730083) = a monoacyl-sn-glycero-3-phosphocholine (MNXM151802) + a 1-O-alkyl-2-acetyl-3-acyl-sn-glycerol (MNXM739310)
Not balanced or not checked.

The same reaction in each source database:
- Rhea 44460: a 1-O-alkyl-2-acetyl-sn-glycerol + a 1,2-diacyl-sn-glycero-3-phosphocholine = a 1-O-alkyl-2-acetyl-3-acyl-sn-glycerol + a monoacyl-sn-glycero-3-phosphocholine
